Reaction: 3-Mercaptopyruvate + Cyanide <-> Pyruvate + Thiocyanate (SABIO-RK)
KEGG Reaction: R03106
MetaNetX Reaction: MNXR151713
Rhea Reaction: 21740 21741 21742 21743
MetaCyc Reaction: MERCAPYSTRANS-RXN

Arabidopsis thaliana: 3-mercaptopyruvate sulfurtransferase (EC 2.8.1.2).
  3-Mercaptopyruvate + Cyanide => Pyruvate + Thiocyanate; rate law Michaelis-Menten; recombinant; 30 °C; Km(3-Mercaptopyruvate) 0.011 M, kcat 165 s^-1, concentration(Cyanide) 0.05 M
  Cyanide + 3-Mercaptopyruvate => Thiocyanate + Pyruvate; rate law Michaelis-Menten; recombinant; 30 °C; concentration(Cyanide) 0.05 M, kcat 30 s^-1, Km(3-Mercaptopyruvate) 0.072 M
Arabidopsis thaliana: 3-mercaptopyruvate sulfurtransferase (EC 2.8.1.2), STR1 (O64530). Source: Identification and characterization of single-domain thiosulfate sulfurtransferases from Arabidopsis thaliana (PMID 12482606).
  3-Mercaptopyruvate + Cyanide => Thiocyanate + Pyruvate; rate law Michaelis-Menten; recombinant; pH 9, 37 °C; concentration(Cyanide) 0.06 M, kcat 54 s^-1, kcat/Km(3-Mercaptopyruvate) 1.46e+04 M^-1 s^-1, concentration(3-Mercaptopyruvate) 5e-05 to 0.05 M, Km(3-Mercaptopyruvate) 0.0037 M, concentration(unknown compound) 0.001 mg/ml
Arabidopsis thaliana: 3-mercaptopyruvate sulfurtransferase (EC 2.8.1.2), STR16 (Q39129). Source: Identification and characterization of single-domain thiosulfate sulfurtransferases from Arabidopsis thaliana (PMID 12482606).
  3-Mercaptopyruvate + Cyanide => Pyruvate + Thiocyanate; rate law Michaelis-Menten; recombinant; pH 9, 37 °C; kcat/Km(3-Mercaptopyruvate) 10 M^-1 s^-1, Km(3-Mercaptopyruvate) 0.0517 M, concentration(Cyanide) 0.06 M, concentration(unknown compound) 0.001 mg/ml, concentration(3-Mercaptopyruvate) 5e-05 to 0.05 M, kcat 0.7 s^-1
Arabidopsis thaliana: 3-mercaptopyruvate sulfurtransferase (EC 2.8.1.2), STR18 (Q9FKW8). Source: Identification and characterization of single-domain thiosulfate sulfurtransferases from Arabidopsis thaliana (PMID 12482606).
  3-Mercaptopyruvate + Cyanide => Thiocyanate + Pyruvate; rate law Michaelis-Menten; recombinant; pH 9, 37 °C; kcat/Km(3-Mercaptopyruvate) 30 M^-1 s^-1, concentration(unknown compound) 0.001 mg/ml, concentration(Cyanide) 0.06 M, kcat 1.2 s^-1, Km(3-Mercaptopyruvate) 0.0354 M, concentration(3-Mercaptopyruvate) 5e-05 to 0.05 M
Also curated for: Arabidopsis thaliana EC 2.8.1.2 3-mercaptopyruvate sulfurtransferase (PMID 10951223).